UPF0294 protein YafD (yafD, b0209, UniProt P0A8U2)

Organism: Escherichia coli K-12 MG1655
General function: cytoplasm

Gene Ontology:
Function: cytoplasm